Krt18 (keratin 18)
Mus musculus, PhosphoSitePlus regulatory sites

Protein type: Cytoskeletal; Nucleolus
UniProt: P05784

Modified sites with a known effect (1):
- S35 phosphorylation: RPASSAAsVYAGAGG | function: intracellular localization | process: cytoskeletal reorganization | PMID 10623656
